EIF3J
Type: protein
Organism: Homo sapiens
Identifier: O75822
Protein name: Eukaryotic translation initiation factor 3 subunit J

Curated causal relations that act on it:
- CSNK2A1 (Casein kinase II subunit alpha) up-regulates the activity of EIF3J by phosphorylation at Ser127 (LKKLQEEsDLELAKE).
  Evidence (PMID 25887626; Homo sapiens, HEK-293 cell): CK2 phosphorylates the eIF3j subunit at Ser127. CK2-phosphorylation of eIF3j triggers its association with the eIF3 complex.